Besonprodil (USAN)
KEGG drug D03100

Properties
Formula: C21H23FN2O3S
Exact mass: 402.1413
Mol weight: 402.48

Efficacy
Antiparkinsonian, NMDA 2B receptor antagonist

Targets
GRIN2B (NMDAR2B)

Pathways of the targets
Neuroactive ligand-receptor interaction (hsa04080)
Glutamatergic synapse (hsa04724)

Class
Neuropsychiatric agent
DG01498  NMDA receptor antagonist

Classification
Drug groups > Neuropsychiatric agent > DG01498  NMDA receptor antagonist
Target-based classification of drugs > Ion channels > Ligand-gated ion channels > Glutamate (ionotropic), NMDA > GRIN2B (NMDAR2B)

Comment
Treatment of Parkinson's disease

Cross-references
CAS: 253450-09-8
PubChem: 17397255
LigandBox: D03100
